Stannsoporfin (USAN/INN)
KEGG drug D05922
Also called: Stanate (TN)

## Properties
* Formula: C34H34N4O4. Sn. 2Cl. 2H
* Exact mass: 754.1136
* Mol weight: 754.29

## Efficacy
* Antihyperbilirubinemia

## Targets
* HMOX

## Pathways of the targets
* Porphyrin metabolism (hsa00860)

## Classification
* Target-based classification of drugs > Enzymes > Oxidoreductases (EC1) > Other monooxygenases > HMOX

## Comment
* Control of hyperbilirubinemia in preterm and term newborns (inhibitor of bilirubin)

## Cross-references
* CAS: 106344-20-1
* PubChem: 47207580
* LigandBox: D05922
